Ortholog: non-homologous end-joining protein 1
KEGG ortholog K10983
Symbol: NEJ1, LIF2

Pathways
* Non-homologous end-joining (map03450)

Functional classification
* KEGG Orthology (KO) > Brite Hierarchies > Protein families: genetic information processing > DNA repair and recombination proteins
* DNA repair and recombination proteins > Eukaryotic type > DSBR (double strand breaks repair) > NHEJ (non-homologous end-joining) > DNA Ligase 4 complex

Genes in model organisms
* Saccharomyces cerevisiae (budding yeast): NEJ1

References
* Liti G and Louis EJ. NEJ1 prevents NHEJ-dependent telomere fusions in yeast without telomerase. Mol Cell 11:1373-8 (2003) doi:10.1016/S1097-2765(03)00177-1
